A KEGG ortholog group

Pathways
- Spliceosome (map03040)

Diseases
- Developmental delay, dysmorphic facies, and brain anomalies (H02993)

Functional classification
- KEGG Orthology (KO) > Brite Hierarchies > Protein families: genetic information processing > Spliceosome
- Spliceosome > Complex A > U2 snRNP components > U2 related factors
- Spliceosome > Complex B > U2 snRNP components > U2 related factors

Name of this ortholog: splicing factor U2AF 65 kDa subunit
KEGG ortholog K12837
Symbol: U2AF2

Genes in model organisms
- Homo sapiens (human): U2AF2
- Mus musculus (house mouse): U2af2
- Drosophila melanogaster (fruit fly): LS2, X:complement(16356696..>16359039) U2af50
- Caenorhabditis elegans (nematode): uaf-1
- Saccharomyces cerevisiae (budding yeast): MUD2
- Arabidopsis thaliana (thale cress): AT1G60830, AT1G60900, ATU2AF65A
- Rattus norvegicus (rat): U2af2
- Danio rerio (zebrafish): u2af2b, u2af2a
- Schizosaccharomyces pombe (fission yeast): prp2
- Oryza sativa japonica (Japanese rice): 4325413, 4331556, OsJ_34542, U2AF65B

References
- Webby CJ et al. Jmjd6 catalyses lysyl-hydroxylation of U2AF65, a protein associated with RNA splicing. Science 325:90-3 (2009) doi:10.1126/science.1175865
- Huang T et al. Pre-spliceosome formation in S.pombe requires a stable complex of SF1-U2AF(59)-U2AF(23). EMBO J 21:5516-26 (2002) doi:10.1093/emboj/cdf555
